MNXR119900: 1-acylglycerophosphocholine O-acyltransferase

Reaction: (11Z)-eicosenoyl-CoA + a glycerolipid = (11Z)-icos-11-enoyl group + CoA
Not balanced or not checked.
Compounds:
- (11Z)-eicosenoyl-CoA (MNXM1103876; chebi:74069), C41H68N7O17P3S, charge -4, SMILES CCCCCCCC/C=C\CCCCCCCCCC(=O)SCCNC(=O)CCNC(=O)[C@H](O)C(C)(C)COP(=O)([O-])OP(=O)([O-])OC[C@H]1O[C@@H](N2C=NC3=C2N=CN=C3N)[C@H](O)[C@@H]1OP(=O)([O-])[O-]
- a glycerolipid (MNXM55310; metacycM:Glycerolipids), H4*, charge 0, SMILES [H][*]([H])([H])[H]
- (11Z)-icos-11-enoyl group (MNXM55550; chebi:32427), C20H37O*, charge 0, SMILES [*]C(=O)CCCCCCCCC/C=C\CCCCCCCC
- CoA (MNXM727276; chebi:57287), C21H32N7O16P3S, charge -4, SMILES CC(C)(COP(=O)([O-])OP(=O)([O-])OC[C@H]1O[C@@H](N2C=NC3=C2N=CN=C3N)[C@H](O)[C@@H]1OP(=O)([O-])[O-])[C@@H](O)C(=O)NCCC(=O)NCCS
EC numbers: 2.3.1.23 (1-acylglycerophosphocholine O-acyltransferase)

The same reaction in each source database:
- MetaCyc RXN-16158: (11Z)-icosenoyl-CoA + a glycerolipid <=> a [glycerolipid]-(11Z)-eicosenoate + coenzyme A
